cacna2d3 (ZFIN:ZDB-GENE-030616-133)
Organism: Danio rerio
Type: Gene Ontology causal activity model

Annotated activities:
- cacna2d3 acts causally upstream of or within habituation [PMID 25754827]